Nfkbiz mouse PMID:23453632
Organism: Mus musculus
Type: Gene Ontology causal activity model
Gene products: Nfkbiz, Stat3

Activities:
1. activity of Nfkbiz [mutant phenotype: PMID 23453632]
   occurs in: lacrimal gland [PMID 23453632]
   part of: epithelial cell apoptotic process [PMID 23453632]
2. activity of Nfkbiz [mutant phenotype: PMID 23453632]
   part of: inflammatory response [PMID 23453632]
3. activity of Nfkbiz [mutant phenotype: PMID 23453632]
   part of: lymphocyte activation involved in immune response [PMID 23453632]
4. activity of Stat3 [mutant phenotype: PMID 23453632]
   part of: inflammatory response [PMID 23453632]
5. activity of Stat3 [mutant phenotype: PMID 23453632]
   part of: gene expression [PMID 23453632]